Branched-chain amino acid catabolic process 3(Mouse)
Organism: Mus musculus
Type: Gene Ontology causal activity model

Steps, upstream to downstream:
1. branched-chain-amino-acid:2-oxoglutarate transaminase activity, enabled by Bcat1 [direct assay: PMID 14755340]
   2-oxoglutarate(2-) + unnamed entity => L-glutamate(1-) + unnamed entity
   occurs in: cytosol [PMID 14755340]
   part of: L-isoleucine catabolic process [PMID 14755340]
   is causally upstream of, positive effect (+) step 8 (protein-containing complex branched-chain 2-oxo acid dehydrogenase activity)

2. [3-methyl-2-oxobutanoate dehydrogenase (acetyl-transferring)] kinase activity, enabled by Bckdk [direct assay, mutant phenotype: PMID 16875466, PMID 9611264]
   ATP(4-) + Bckdha => ADP(3-) [PMID 16875466]
   occurs in: mitochondrial matrix
   part of: negative regulation of amino acid metabolic process [PMID 16875466]
   directly negatively regulates (-) step 8 (protein-containing complex branched-chain 2-oxo acid dehydrogenase activity) [mutant phenotype: PMID 16875466]

3. protein serine/threonine phosphatase activity, enabled by Ppm1k [direct assay: PMID 19411760]
   water + Bckdha => hydrogenphosphate [PMID 19411760]
   occurs in: mitochondrial matrix [PMID 17374715]
   part of: positive regulation of amino acid metabolic process [PMID 19411760]
   directly positively regulates (+) step 8 (protein-containing complex branched-chain 2-oxo acid dehydrogenase activity) [mutant phenotype: PMID 19411760]

4. branched-chain amino acid transmembrane transporter activity, enabled by Slc25a44 [direct assay: PMID 31435015]
   ends in: mitochondrial matrix
   occurs in: mitochondrial inner membrane [PMID 31435015]
   part of: branched-chain amino acid transport [PMID 31435015]
   primary input: L-alpha-amino acid zwitterion
   starts from: cytosol
   is causally upstream of step 5 (Bcat2 branched-chain-amino-acid:2-oxoglutarate transaminase activity)

5. branched-chain-amino-acid:2-oxoglutarate transaminase activity, enabled by Bcat2 [mutant phenotype: PMID 14755340]
   2-oxoglutarate(2-) => L-glutamate(1-)
   occurs in: mitochondrial matrix [PMID 14755340]
   part of: L-isoleucine catabolic process [PMID 14755340]
   provides input for step 8 (protein-containing complex branched-chain 2-oxo acid dehydrogenase activity)

6. (3S)-3-hydroxyacyl-CoA dehydrogenase (NAD+) activity, enabled by Hsd17b10 [sequence orthology: PMID 12696021]
   (2S,3S)-3-hydroxy-2-methylbutanoyl-CoA + NAD(1-) => hydron + 2-methylacetoacetyl-CoA + NADH(2-)
   occurs in: mitochondrial matrix [PMID 11869808]
   part of: L-isoleucine catabolic process [PMID 12696021]
   provides input for step 7 (Acat1 acetyl-CoA C-acetyltransferase activity)

7. acetyl-CoA C-acetyltransferase activity, enabled by Acat1 [sequence orthology: PMID 4690360]
   2-methylacetoacetyl-CoA + coenzyme A(4-) => propionyl-CoA + acetyl-CoA(4-)
   occurs in: mitochondrial matrix [PMID 37582428]
   part of: L-isoleucine catabolic process [PMID 1861461]

8. branched-chain 2-oxo acid dehydrogenase activity, enabled by protein-containing complex (made of Bckdha, Bckdhb) [direct assay, mutant phenotype: PMID 31435015, PMID 9611264]
   coenzyme A(4-) + NAD(1-) => carbon dioxide + NADH(2-)
   occurs in: mitochondrial matrix [PMID 9611264]
   part of: L-isoleucine catabolic process [PMID 31435015]
   provides input for step 9 (Dbt dihydrolipoamide branched chain acyltransferase activity)

9. dihydrolipoamide branched chain acyltransferase activity, enabled by Dbt [mutant phenotype: PMID 16579849]
   occurs in: mitochondrial matrix [PMID 16579849]
   part of: L-isoleucine catabolic process [PMID 16579849]
   is causally upstream of, positive effect (+) step 11 (Acadsb acyl-CoA dehydrogenase activity)
   provides input for step 10 (Dld dihydrolipoyl dehydrogenase (NADH) activity)

10. dihydrolipoyl dehydrogenase (NADH) activity, enabled by Dld [mutant phenotype: PMID 9405644]
   occurs in: mitochondrial matrix [PMID 15356189]
   provides input for step 8 (protein-containing complex branched-chain 2-oxo acid dehydrogenase activity)

11. acyl-CoA dehydrogenase activity, enabled by Acadsb [sequence orthology: PMID 6874697]
   2-methylbutanoyl-CoA + FAD(3-) => 2-methylcrotonoyl-CoA + FADH2(2-)
   occurs in: mitochondrial matrix [PMID 6874697]
   part of: L-isoleucine catabolic process [PMID 6874697]
   provides input for step 12 (protein enoyl-CoA hydratase activity)

12. enoyl-CoA hydratase activity, enabled by protein
   water + 2-methylcrotonoyl-CoA => (2S,3S)-3-hydroxy-2-methylbutanoyl-CoA
   occurs in: mitochondrial matrix
   part of: L-isoleucine catabolic process
   provides input for step 6 (Hsd17b10 (3S)-3-hydroxyacyl-CoA dehydrogenase (NAD+) activity)

Gene products: Acadsb, Acat1, Bcat1, Bcat2, Bckdha, Bckdhb, Bckdk, Dbt, Dld, Hsd17b10, Ppm1k, Slc25a44